Pathway figure: COVID-19: Are We Facing Secondary Pellagra Which Cannot Simply Be Cured by Vitamin B3?
Paper: COVID-19: Are We Facing Secondary Pellagra Which Cannot Simply Be Cured by Vitamin B3?. Renata Novak Kujundžić. Int J Mol Sci. 2022 Apr;23(8):4309. PMC9032523, F1
Candidate Homo sapiens genes, from OCR of the figure and alias matching: KMO, KYNU, ACMSD, QPRT, NAPRT, CD38, NRK, AOX1, NAMPT, NNMT
Candidate Mus musculus genes, from OCR of the figure and alias matching: Kmo, Kynu, Acmsd, Qprt, Naprt, Cd38, nr, Nrk, Aox1, Nampt, Nnmt

Caption: Nicotinamide adenine dinucleotide (NAD+) biosynthetic pathways. NAD+ is de novo synthesized from tryptophan in the kynurenine pathway. The rate-limiting enzymes tryptophan 2,3-dioxygenase (TDO) or indoleamine 2,3-dioxygenase (IDO) convert tryptophan to N-formylkynurenine, which is then transformed into L-kynurenine and converted to 3-hydroxykynurenine (3-HK) by kynurenine 3-monooxygenase (KMO). Kynureninase (KYNU) converts 3-HK to 3-hydroxyanthranilic acid (3-HAA), from which 3-hydroxyanthranilic acid oxygenase (3HAO) generates α-amino-β-carboxymuconate ε-semialdehyde (ACMS). ACMS is either diverted, by the activity of alpha-amino-beta-carboxy-muconatesemialdehyde decarboxylase (ACMSD), away from NAD+synthesis or can spontaneously convert into qunilinic acid (QA). Qunolinate phosphoribosyltransferase (QPRT) transforms QA into nicotinamide mononucleotide (NAMN), at which point the kynurenine pathway converges with the Preiss-Handler pathway. In the Preiss-Handler pathway, nicotinic acid (NA) is converted by nicotinic acid phosphoribosyltransferase (NAPRT) to NAMN, which is transformed by nicotinamide mononucleotide adenylyltransferases (NMNAT 1–3) into nicotinic acid adenine dinucleotide (NAAD). Finally, NAD+ synthetase converts NAAD to NAD+. NAM liberated in NAD+-consuming reactions, catalyzed by PARPs, SIRTs and CD38/CD157, is recycled to NAD+ in the salvage pathway. Intracellular nicotinamide phosphoribosyltransferase (NAMPT) converts NAM to NMN, which is then converted to NAD+. In conditions of either excessive liberation of NAM in NAD+-consuming reactions, or dietary surplus, nicotinamide N-methyltransferase (NNMT) methylates NAM to generate N1-methylnicotinamide (MNAM) and prevent NAM’s inhibitory effect on PARPs and SIRTs. Aldehyde oxidase (AOX1) transforms MNAM into N1-methyl-2-pyridone-5-carboxamide (2PY) and N1-methyl-4-pyridone-3-carboxamide (4PY). NAM, MNAM, 2PY and 4PY are secreted from cells and excreted in urine.
